Pathway figure: KEGG pathway map for complement and coagulation pathway
Paper: Identification of possible pathogenic pathways in Behçet's disease using genome-wide association study data from two different populations. Burcu Bakir-Gungor, et al. Eur J Hum Genet. 2015 May;23(5):678-687. PMC4402634, F4
Automatic matches of the figure's words to Homo sapiens gene names (unchecked): F2R, TFPI, CPB2, F3, F7, F10, F2, F11, F9, F8, VWF, THBD, PROC, PROS1, A2M, PLAT, PLAU, PLAUR, F12, PLG, KLKB1, SERPINF2, C3, C7, C9, C6, CS, C2, CR2

Caption: KEGG pathway map for complement and coagulation pathway. The set of genes shown in blue includes genes that are found for Turkish (TR) data set; yellow includes genes that are found for Japanese (JP) data set; red includes genes that are found both by TR and JP GWASs of Behçet's disease. A full color version of this figure is available at the European Journal of Human Genetics journal online.
